References for The Sheddase (Sheddase) Family (TC 8.A.77)
=========================================================

Guo, S., M. Peng, Q. Zhao, and W. Zhang. (2012). Role of ADAM10 and ADAM17 in CD16b shedding mediated by different stimulators. Chin Med Sci J 27: 73-79.
Jowett, J.B., Y. Okada, P.J. Leedman, J.E. Curran, M.P. Johnson, E.K. Moses, H.H. Goring, S. Mochizuki, J. Blangero, L. Stone, H. Allen, C. Mitchell, and V.B. Matthews. (2012). ADAM28 is elevated in humans with the metabolic syndrome and is a novel sheddase of human tumour necrosis factor-α. Immunol Cell Biol 90: 966-973.
Kole, M.J., J. Qian, M.P. Waase, T.L. Klassen, T.T. Chen, G.J. Augustine, and J.L. Noebels. (2015). Selective Loss of Presynaptic Potassium Channel Clusters at the Cerebellar Basket Cell Terminal Pinceau in Adam11 Mutants Reveals Their Role in Ephaptic Control of Purkinje Cell Firing. J. Neurosci. 35: 11433-11444.
Malinin, N.L., S. Wright, P. Seubert, D. Schenk, and I. Griswold-Prenner. (2005). Amyloid-beta neurotoxicity is mediated by FISH adapter protein and ADAM12 metalloprotease activity. Proc. Natl. Acad. Sci. USA 102: 3058-3063.
Mathews, J.A., D.R. Gibb, B.H. Chen, P. Scherle, and D.H. Conrad. (2010). CD23 Sheddase A disintegrin and metalloproteinase 10 (ADAM10) is also required for CD23 sorting into B cell-derived exosomes. J. Biol. Chem. 285: 37531-37541.
Matthews, A.L., J. Szyroka, R. Collier, P.J. Noy, and M.G. Tomlinson. (2017). Scissor sisters: regulation of ADAM10 by the TspanC8 tetraspanins. Biochem Soc Trans 45: 719-730.
Mygind, K.J., T. Störiko, M.L. Freiberg, J. Samsøe-Petersen, J. Schwarz, O.M. Andersen, and M. Kveiborg. (2018). Sorting nexin 9 (SNX9) regulates levels of the transmembrane ADAM9 at the cell surface. J. Biol. Chem. 293: 8077-8088.
Prox, J., M. Willenbrock, S. Weber, T. Lehmann, D. Schmidt-Arras, R. Schwanbeck, P. Saftig, and M. Schwake. (2012). Tetraspanin15 regulates cellular trafficking and activity of the ectodomain sheddase ADAM10. Cell Mol Life Sci 69: 2919-2932.
Pupovac, A. and R. Sluyter. (2016). Roles of extracellular nucleotides and P2 receptors in ectodomain shedding. Cell Mol Life Sci. [Epub: Ahead of Print]
Saftig, P. and S.F. Lichtenthaler. (2015). The alpha secretase ADAM10: A metalloprotease with multiple functions in the brain. Prog Neurobiol 135: 1-20.
Shah, J., F. Rouaud, D. Guerrera, E. Vasileva, L.M. Popov, W.L. Kelley, E. Rubinstein, J.E. Carette, M.R. Amieva, and S. Citi. (2018). A Dock-and-Lock Mechanism Clusters ADAM10 at Cell-Cell Junctions to Promote α-Toxin Cytotoxicity. Cell Rep 25: 2132-2147.e7.
Vázquez, F., G. Hastings, M.A. Ortega, T.F. Lane, S. Oikemus, M. Lombardo, and M.L. Iruela-Arispe. (1999). METH-1, a human ortholog of ADAMTS-1, and METH-2 are members of a new family of proteins with angio-inhibitory activity. J. Biol. Chem. 274: 23349-23357.
Virreira Winter, S., A. Zychlinsky, and B.W. Bardoel. (2016). Genome-wide CRISPR screen reveals novel host factors required for Staphylococcus aureus α-hemolysin-mediated toxicity. Sci Rep 6: 24242.
von Hoven, G., A.J. Rivas, C. Neukirch, S. Klein, C. Hamm, Q. Qin, M. Meyenburg, S. Füser, P. Saftig, N. Hellmann, R. Postina, and M. Husmann. (2016). Dissecting the role of ADAM10 as a mediator of Staphylococcus aureus α-toxin action. Biochem. J. 473: 1929-1940.
Wewer, U.M., M. Mörgelin, P. Holck, J. Jacobsen, M.C. Lydolph, A.H. Johnsen, M. Kveiborg, and R. Albrechtsen. (2006). ADAM12 is a four-leafed clover: the excised prodomain remains bound to the mature enzyme. J. Biol. Chem. 281: 9418-9422.